An enzyme

Reaction:
  GTP + coenzyme F420-0 + L-glutamate = GDP + phosphate + coenzyme F420-1

Reactions in KEGG:
  Coenzyme F420-0 + GTP + L-Glutamate <=> Coenzyme F420-1 + GDP + Orthophosphate (R09399)

Substrates:
  GTP; coenzyme F420-0; L-glutamate

Products:
  GDP; phosphate; coenzyme F420-1

Pathways:
  Methane metabolism (map00680)
  Metabolic pathways (map01100)
  Microbial metabolism in diverse environments (map01120)

This enzyme is coenzyme F420-0:L-glutamate ligase.
EC 6.3.2.31
Class: Ligases > Forming carbon-nitrogen bonds > Acid-D-amino-acid ligases (peptide synthases)
Systematic name: L-glutamate:coenzyme F420-0 ligase (GDP-forming)
Also called: CofE-AF; MJ0768; CofE

Comment:
  This protein catalyses the successive addition of two glutamate residues to factor F420 (coenzyme F420) by two distinct and independent reactions. In the reaction described here the enzyme attaches a glutamate via its alpha-amine group to F420-0. In the second reaction (EC 6.3.2.34, coenzyme F420-1:gamma-L-glutamate ligase) it catalyses the addition of a second L-glutamate residue to the gamma-carboxyl of the first glutamate.

Orthologs:
  dehydro coenzyme F420 reductase / coenzyme F420-0:L-glutamate ligase / coenzyme F420-1:gamma-L-glutamate ligase (fbiB, K24998)
  coenzyme F420-0:L-glutamate ligase / coenzyme F420-1:gamma-L-glutamate ligase (cofE, K12234)

History:
  EC 6.3.2.31 created 2010

References:
  Li H et al. CofE catalyzes the addition of two glutamates to F420-0 in F420 coenzyme biosynthesis in Methanococcus jannaschii. Biochemistry 42:9771-8 (2003) PMID:12911320
  Nocek B et al. Structure of an amide bond forming F(420):gamma-glutamyl ligase from Archaeoglobus fulgidus -- a member of a new family of non-ribosomal peptide synthases. J Mol Biol 372:456-69 (2007) PMID:17669425
